Recon3D: Heme degradation
Organism: Homo sapiens
4 reactions and 5 genes.

1. Heme Oxygenase 1, EC 1.14.99.3
   3 Oxygen + 5 H+ + 3 NADPH + Protoheme => 3 H2O + 3 NADP+ + Biliverdin + Carbon Monoxide + Iron (Fe2+)  (cytosol)
   Genes: HMOX1 or HMOX2
   Evidence: PMID 16356137
   Note: TDV (4/28/2004) There are conflicting data on how many moles of NADPH consumed per mole of Biliverdine (Tenhunen 1969, Ryter, 2000). Heme oxygenase is a well known enzyme

2. NAD (P)H Biliverdin Reductase, EC 1.3.1.24
   H+ + NADPH + Biliverdin => NADP+ + Bilirubin  (cytosol)
   Genes: BLVRB or BLVRA
   Evidence: PMID 12456881, 7656592, 8117274

3. UDP-Glucuronosyltransferase 1-10 Precursor, Cytosol
   Bilirubin + Uridine-5'-Diphosphate-Glucuronate <=> Uridine Diphosphate + Mono(Glucosyluronic Acid)Bilirubin  (cytosol)
   Evidence: PMID 21749716
   Note: taken from RBC model

4. Bilirubin Di-Glucuronide Production
   Mono(Glucosyluronic Acid)Bilirubin + Uridine-5'-Diphosphate-Glucuronate => Bis(Beta-Glucosyluronate)Bilirubin + Uridine Diphosphate  (endoplasmic reticulum)
   Genes: UGT1A8
   Evidence: PMID 6806320, 19880533
   Note: production of bilirubin-di-glucuronide in the enterocyte. It is then released into the lumen.